# References for The Lysosome-Plasma Membrane-Fusion/Exocytosis (LPMFE) Family (TC 9.C.26)

Bento, C.F., A. Ashkenazi, M. Jimenez-Sanchez, and D.C. Rubinsztein. (2016). The Parkinson''s disease-associated genes ATP13A2 and SYT11 regulate autophagy via a common pathway. Nat Commun 7: 11803.
Bento, C.F., M. Renna, G. Ghislat, C. Puri, A. Ashkenazi, M. Vicinanza, F.M. Menzies, and D.C. Rubinsztein. (2016). Mammalian Autophagy: How Does It Work? Annu. Rev. Biochem. 85: 685-713.
Braun, M., A. Waheed, and K. von Figura. (1989). Lysosomal acid phosphatase is transported to lysosomes via the cell surface. EMBO. J. 8: 3633-3640.
Huotari, J. and A. Helenius. (2011). Endosome maturation. EMBO. J. 30: 3481-3500.
Néel, E., M. Chiritoiu-Butnaru, W. Fargues, M. Denus, M. Colladant, A. Filaquier, S.E. Stewart, S. Lehmann, C. Zurzolo, D.C. Rubinsztein, P. Marin, M.L. Parmentier, and J. Villeneuve. (2024). The endolysosomal system in conventional and unconventional protein secretion. J. Cell Biol. 223:.
Polishchuk, R.S., E. San Pietro, A. Di Pentima, S. Teté, and J.S. Bonifacino. (2006). Ultrastructure of long-range transport carriers moving from the trans Golgi network to peripheral endosomes. Traffic 7: 1092-1103.